SLC9A5 (Homo sapiens): relations recorded in Comparative Toxicogenomics Database
This database curates links between chemicals and genes. Its gene-to-gene pairs are inferred by rule, often only because both genes are linked to the same chemical, so the cited papers may not show a direct effect.

SLC9A5 has its expression controlled by TGFB1 [PMID 30165855].
SLC9A5 is affected by 17beta-estradiol [PMID 30165855]; Copper [PMID 20971185]; N(alpha)-methyl-L-tryptophan [PMID 31054353]; N-methyl-4-phenylpyridinium [PMID 24810058]; acrylamide [PMID 32763439]; aristolochic acid A [PMID 33212167]; benzo[a]pyrene [PMID 27901495]; cisplatin [PMID 27392435]; copper(II) sulfate [PMID 19549813]; entinostat [PMID 27188386]; ethylparaben [PMID 37690743]; fulvestrant [PMID 31601247]; lead(0) [PMID 28903495]; sunitinib [PMID 31533062]; temozolomide [PMID 31758290]; tris(2-butoxyethyl) phosphate [PMID 29024780].